Integrative framework for future personalized therapy
Neoadjuvant immunotherapy for lung cancer: current limitations and future prospects. Kunpeng Yang, et al. Front Immunol. 2026 Jan 28;17(NA). PMC12891178, F2

Integrative framework for future personalized therapy. This schematic illustrates a biologically feedback-driven adaptive clinical decision algorithm. It aims to advance the perioperative management of early-stage resectable non-small cell lung cancer (NSCLC) from a traditional “one-size-fits-all” model to a precision medicine paradigm. The management pathway initiates with a comprehensive baseline assessment. By integrating clinical staging, PD-L1 expression, driver mutation status, and baseline characteristics derived from radiomics and liquid biopsy, a multidimensional biological profile is established for each patient. Subsequent therapeutic selection is guided by biomarker stratification: patients negative for driver genes receive standard neoadjuvant chemo-immunotherapy or are considered for “chemo-free” dual immunotherapy regimens; conversely, patients positive for driver genes (e.g., EGFR or ALK mutations) are routed into neoadjuvant targeted therapy pathways. During treatment implementation, dynamic monitoring via ctDNA kinetics and AI-driven radiomics is incorporated to evaluate early molecular responses after 1–2 cycles and predict surgical complexity. Following radical resection, a risk-stratified adjuvant strategy is implemented based on standard pathological response assessment (pCR, MPR, or non-response) combined with molecular residual disease (MRD) status. “Strong responders” achieving deep remission undergo de-escalated observation or personalized dose-reduction therapies, while “resistant patients” exhibiting poor response are escalated to intensified regimens—including cell therapy, tumor vaccines, or novel agents—to optimize long-term prognosis

Candidate Homo sapiens genes, from OCR of the figure and alias matching: EGFR, ALK, LAG3
